Possible Homo sapiens genes, matched automatically to the figure's text: MTOR, ATF6, XBP1, ATF4

Caption: Schematic representation of the biology of tumor hypoxia. (A) The severe structural and functional abnormality of the tumor vasculature and the increase in diffusion distances between tumor cells and blood vessels (100–200 µm) lead to intratumoral hypoxia (oxygen tension 0.02–35 mmHg). (B) HIF-1α is the molecular determinant that is upregulated in the adaptive responses to alterations in tissue oxygenation. Moreover, tumor hypoxia induces adaptive responses through enhancing unfolded protein response (UPR)-mediated upregulation of ATF6, XBP1, and ATF4 and inactivating the mTOR pathway. Abbreviations: ATF, activating transcription factor; HIFs, hypoxia-inducible factors; IRE1, inositol-requiring protein 1; mmHg, millimeter of mercury; mTOR, kinase mammalian target of rapamycin; O2, oxygen; PERK, protein kinase RNA-like endoplasmic reticulum (ER) kinase; XBP1, X-box binding protein.
Paper: Targeting Hypoxia-Driven Metabolic Reprogramming to Constrain Tumor Progression and Metastasis. Marisol Miranda-Galvis, et al. Int J Mol Sci. 2020 Aug;21(15):5487. PMC7432774, F1
Pathway figure: Biology of tumor hypoxia
